alpha-L-Fucosyl-(1->2)-beta-D-galactosyl-(1->4)-N-acetyl-beta-D-glucosaminyl-R
KEGG compound C21494

## Properties
Formula: C20H34NO15R

## Reactions
GDP-L-fucose + beta-D-Galactosyl-(1->4)-N-acetyl-beta-D-glucosaminyl-R <=> GDP + alpha-L-Fucosyl-(1->2)-beta-D-galactosyl-(1->4)-N-acetyl-beta-D-glucosaminyl-R (R11601, EC 2.4.1.344)

## Comment
Generic compound in reaction hierarchy

## Cross-references
PubChem: 333497477
